CD79A
Type: protein
Organism: Homo sapiens
Identifier: P11912
Protein name: B-cell antigen receptor complex-associated protein alpha chain

Curated causal relations that act on it:
- FYN (Tyrosine-protein kinase Fyn) up-regulates the activity of CD79A by phosphorylation at Tyr199 (NLDDCSMyEDISRGL).
  Evidence (PMID 9531288; in vitro): Lyn and Fyn phosphorylated the CD79a cytoplasmic portion of the fusion proteins well, with >80% of phosphorylation occurring at Y182. CD79a and CD79b function as transducers of B cell antigen receptor signals via a cytoplasmic sequence, termed the immunoreceptor tyrosine-based activation motif (ITAM).
- LYN (Tyrosine-protein kinase Lyn) up-regulates the activity of CD79A by phosphorylation at Tyr188 (EYEDENLyEGLNLDD).
  Evidence (PMID 9531288; in vitro): Y182 of CD79a appears to be the initial and preferred site of Ag receptor phosphorylation by Src family kinases. In vitro, Src family Lyn and Fyn predominantly phosphorylate this residue in CD79a, and Y195 does so in CD79b. phosphorylation of Y182 alone can lead to further kinase activation and/or effector focusing necessary for phosphorylation of certain downstream targets, such as p62, p110, and Shc, but not others, such as Vav.
- SH2B1 (SH2B adapter protein 1) down-regulates the activity of CD79A by dephosphorylation.
  Evidence (PMID 32323266; Homo sapiens): SHP-1 is recruited by the phosphorylated ITIM-bearing receptors such as CD22 and it dephosphorylates proximal BCR signaling molecules such as CD79, SYK, BLNK.
- CHD4 (ATP-dependent chromatin remodeler CHD4) represses the expression of CD79A by transcriptional regulation (indirect).
  Evidence (PMID 23071088; Mus musculus, B-lymphocyte): However, NuRD complexes greatly reduce activation of the B cell-specific mb-1 (Cd79a) gene by the transcription factors EBF1 and Pax5 We conclude that repressive functions of MBD2-containing NuRD complexes are dependent on cooperative interactions between the major domains of CHD4 with histones and DNA and on binding of methylated DNA by MBD2.